Pathway: pentose and glucuronate interconversion
Organism: Yersinia pseudotuberculosis serotype IB (strain PB1/+)

Class: Carbohydrate metabolism

Member: Uronate isomerase, gene uxaC (YPTS_3663), UniProt B2K3C6, EC 5.3.1.12
  D-glucuronate = D-fructuronate [RHEA:13049]
  aldehydo-D-galacturonate = keto-D-tagaturonate [RHEA:27702]
  Evidence for the pathway: by sequence model
Member: Mannonate dehydratase, gene uxuA (YPTS_1407), UniProt B2K9G8, EC 4.2.1.8
  D-mannonate = 2-dehydro-3-deoxy-D-gluconate + H2O [RHEA:20097]
  Cofactors: Fe(2+), Mn(2+)
  Evidence for the pathway: by sequence model
